MNXR147071: sn-glycerol-3-phosphate:NADP+ 1-oxidoreductase

Reaction: D-glyceraldehyde 3-phosphate + H(+) + NADPH = NADP(+) + sn-glycerol 3-phosphate
Mass and charge balanced.
Compounds:
- D-glyceraldehyde 3-phosphate (MNXM1372045; chebi:59776), C3H5O6P, charge -2, SMILES O=C[C@H](O)COP(=O)([O-])[O-]
- H(+) (MNXM1; mnx:PROTON), H, charge 1, SMILES [H+]
- NADPH (MNXM738702; chebi:57783), C21H26N7O17P3, charge -4, SMILES NC(=O)C1=CN([C@@H]2O[C@H](COP(=O)([O-])OP(=O)([O-])OC[C@H]3O[C@@H](N4C=NC5=C4N=CN=C5N)[C@H](OP(=O)([O-])[O-])[C@@H]3O)[C@@H](O)[C@H]2O)C=CC1
- NADP(+) (MNXM5; chebi:58349), C21H25N7O17P3, charge -3, SMILES NC(=O)C1=CC=C[N+]([C@@H]2O[C@H](COP(=O)([O-])OP(=O)([O-])OC[C@H]3O[C@@H](N4C=NC5=C4N=CN=C5N)[C@H](OP(=O)([O-])[O-])[C@@H]3O)[C@@H](O)[C@H]2O)=C1
- sn-glycerol 3-phosphate (MNXM66; chebi:57597), C3H7O6P, charge -2, SMILES O=P([O-])([O-])OC[C@H](O)CO
EC numbers: 1.1.1.177 (glycerol-3-phosphate 1-dehydrogenase (NADP(+))); 1.1.1.21 (aldose reductase)

The same reaction in each source database:
- KEGG R00845 (sn-glycerol-3-phosphate:NADP+ 1-oxidoreductase): sn-Glycerol 3-phosphate + NADP+ <=> D-Glyceraldehyde 3-phosphate + NADPH + H+
- MetaCyc 1.1.1.177-RXN: sn-glycerol 3-phosphate + NADP+ = D-glyceraldehyde 3-phosphate + NADPH + H+
- Rhea 19773: sn-glycerol 3-phosphate + NADP(+) = D-glyceraldehyde 3-phosphate + NADPH + H(+)
- SABIO-RK 1185: NADP+ + sn-Glycerol 3-phosphate = D-Glyceraldehyde 3-phosphate + H+ + NADPH
- ModelSEED rxn00613 (sn-glycerol-3-phosphate:NADP+ 1-oxidoreductase; L-glycerol 3-phosphate:NADP+ oxidoreductase; NADP-specific glycerol 3-phosphate 1-dehydrogenase; NADPH-dependent glycerin-3-phosphate dehydrogenase; R00845; glycerin-3-phosphate dehydrogenase; glycerol phosphate (nicotinamide adenine dinucleotide phosphate) dehydrogenase; glycerol-3-phosphate 1-dehydrogenase (NADP+)): NADP + Glycerol-3-phosphate = NADPH + H+ + Glyceraldehyde3-phosphate
